Reaction: Phosphatidylethanolamine(18:1(9Z)/14:0) + H2O = tetradecanoate + 1-Oleoylglycerophosphoethanolamine (Delta 9)
Not balanced or not checked.
Compounds:
- Phosphatidylethanolamine(18:1(9Z)/14:0) (MNXM1093875; biggM:pe1819Z140)
- H2O (WATER; mnx:WATER), H2O, charge 0, SMILES [H]O[H]
- tetradecanoate (MNXM314; chebi:30807), C14H27O2, charge -1, SMILES CCCCCCCCCCCCCC(=O)[O-]
- 1-Oleoylglycerophosphoethanolamine (Delta 9) (MNXM9584; biggM:peole_hs), C23H46NO7P, charge 0, SMILES CCCCCCCC/C=C/CCCCCCCC(=O)OCC(O)COP(=O)(O)OCCN

The same reaction in each source database:
- BiGG: H+ + Tetradecanoate (n-C14:0) + 1-Acyl-sn-glycero-3-phosphoethanolamine (n-C18:1) = H2O H2O + Phosphatidylethanolamine(18:1(9Z)/14:0)

Names: Phospholipase A2 (18:1(9Z)/14:0) (phosphatidylethanolamine)

Source identifiers: BiGG PLA2PE_OLE_MYRS_c
MetaNetX MNXR161004
